Glycolysis in Leishmania mexicana

Class: Carbohydrate degradation

Sub-pathway: D-glyceraldehyde 3-phosphate and glycerone phosphate from D-glucose
Step 2 of 4: Glucose-6-phosphate isomerase, gene PGI, UniProt P42861, EC 5.3.1.9
  alpha-D-glucose 6-phosphate = beta-D-fructose 6-phosphate [RHEA:11816]
  Location: Cytoplasm

Sub-pathway: D-glyceraldehyde 3-phosphate from glycerone phosphate
Step 1 of 1: Triosephosphate isomerase, UniProt P48499, EC 5.3.1.1
  D-glyceraldehyde 3-phosphate = dihydroxyacetone phosphate [RHEA:18585]
  Location: Cytoplasm. Glycosome

Sub-pathway: pyruvate from D-glyceraldehyde 3-phosphate
Step 1 of 5: Glyceraldehyde-3-phosphate dehydrogenase, cytosolic, gene GAPC, UniProt Q01558, EC 1.2.1.12
  D-glyceraldehyde 3-phosphate + phosphate + NAD(+) = (2R)-3-phospho-glyceroyl phosphate + NADH + H(+) [RHEA:10300]
  Location: Cytoplasm
Step 1 of 5: Glyceraldehyde-3-phosphate dehydrogenase, glycosomal, gene GAPG, UniProt Q27890, EC 1.2.1.12
  D-glyceraldehyde 3-phosphate + phosphate + NAD(+) = (2R)-3-phospho-glyceroyl phosphate + NADH + H(+) [RHEA:10300]
  Location: Glycosome
Step 2 of 5: Phosphoglycerate kinase, cytosolic, gene PGKB, UniProt Q27684, EC 2.7.2.3
  (2R)-3-phosphoglycerate + ATP = (2R)-3-phospho-glyceroyl phosphate + ADP [RHEA:14801]
  Cofactors: Mg(2+)
  Location: Cytoplasm
Step 2 of 5: Phosphoglycerate kinase, glycosomal, gene PGKC, UniProt Q27685, EC 2.7.2.3
  (2R)-3-phosphoglycerate + ATP = (2R)-3-phospho-glyceroyl phosphate + ADP [RHEA:14801]
  Cofactors: Mg(2+)
  Location: Glycosome
Step 5 of 5: Pyruvate kinase, gene PYK, UniProt Q27686, EC 2.7.1.40
  pyruvate + ATP = phosphoenolpyruvate + ADP + H(+) [RHEA:18157]
  Cofactors: Mg(2+), K(+)
  Regulation: Activated by fructose 2,6-bisphosphate, activated by the effector in a non cooperative manner.
